Reaction: PNPase + RNase J1 <-> PNPase-RNase J1 complex (SABIO-RK)

Bacillus subtilis: enzyme, pnp (P50849), rnjA (Q45493). Source: Dissection of the network of interactions that links RNA processing with glycolysis in the Bacillus subtilis degradosome (PMID 22198292).
  - PNPase + RNase J1 => PNPase-RNase J1 complex